MNXR169847: reaction in the MetaNetX namespace

Reaction: holo-[mycocerosate synthase] + a long-chain fatty acyl-AMP = a long-chain fatty acyl-[mycocerosate synthase] + AMP
Not balanced or not checked.
Compounds:
- holo-[mycocerosate synthase] (MNXM1090488; rheaG:12641)
- a long-chain fatty acyl-AMP (MNXM490905; chebi:136562), C11H12N5O8P*, charge -1, SMILES [*]C(=O)OP(=O)([O-])OC[C@H]1O[C@@H](N2C=NC3=C2N=CN=C3N)[C@H](O)[C@@H]1O
- a long-chain fatty acyl-[mycocerosate synthase] (MNXM1090620; rheaG:13239)
- AMP (MNXM728294; chebi:456215), C10H12N5O7P, charge -2, SMILES NC1=NC=NC2=C1N=CN2[C@@H]1O[C@H](COP(=O)([O-])[O-])[C@@H](O)[C@H]1O

The same reaction in each source database:
- Rhea 52340: holo-[mycocerosate synthase] + a long-chain fatty acyl-AMP = a long-chain fatty acyl-[mycocerosate synthase] + AMP + H(+)
